Organism: Homo sapiens

Steps (the source gives no order):

Step 1. Defective EPM2A does not dephosphorylate phosphoglycogen (type 2A disease)
EPM2A (laforin) associated with cytosolic liver- and muscle-form glycogen granules normally catalyzes the hydrolytic removal of the small numbers of phosphate groups incorporated into glycogen (Minassian et al. 1998, Serratosa et al. 1999, Tagliabracci et al. 2011). Defects in EMP2A (laforin) are the cause of the commonest form of Lafora disease. The three missense mutant forms of EPM2A (laforin) annotated here are examples of the disease-associated EPM2A alleles that have been described (Fernandez-Sanchez et al. 2003).
Failed reaction: it does not take place, and no products form. Normal inputs: H2O + laforin:PTG:phosphoglycogen-GYG1:GYS1-a tetramer
Takes place in: cytosol
Defective catalyst: mutant laforin:PTG:phosphoglycogen-GYG1:GYS1-a tetramer, lacking its normal carbohydrate phosphatase activity
Where:
  laforin:PTG:phosphoglycogen-GYG1:GYS1-a tetramer = complex of EPM2A dimer, Mg2+, PPP1R3C, 2 GYS1, 2 polysaccharide-P-GYG1
  EPM2A dimer = complex of 2 EPM2A
  polysaccharide-P-GYG1: with O4'-glucosyl-L-tyrosine at 195
  mutant laforin:PTG:phosphoglycogen-GYG1:GYS1-a tetramer = complex of Mg2+, PPP1R3C, 2 GYS1, 2 polysaccharide-P-GYG1, EPM2A mutant dimer
  EPM2A mutant dimer = complex of 2 EPM2A mutants
  EPM2A mutants = any of EPM2A F84L, EPM2A P301L, EPM2A T194I
References, PMID: 14532330, 9771710, 9931343, 21356517

Step 2. Defective NHLRC1 does not ubiquitinate EPM2A (laforin) and PPP1R3C (PTG) (type 2B disease)
NHLRC1 (malin) mediates the ubiquitination of EPM2A (laforin) and PPP1R3C (PTG) associated with cytosolic liver- and muscle-form glycogen granules (Gentry et al. 2005). Defects in NHLRC1 (malin) are the cause of the second commonest form of Lafora disease (Roma-Mateo et al. 2012). The two missense mutant forms of NHLRC1 (malin) annotated here are examples of the disease-associated NHLRC1 alleles that have been described (Chan et al. 2003).
Failed reaction: it does not take place, and no products form. Normal inputs: laforin:PTG:glycogen-GYG1:GYS1-a tetramer + 2 ubiquitin
Takes place in: cytosol
Defective catalyst: malin mutants, lacking its normal ubiquitin-protein transferase activity (EC 6.3.2.19)
Where:
  laforin:PTG:glycogen-GYG1:GYS1-a tetramer = complex of EPM2A dimer, Mg2+, PPP1R3C, 2 glycogen-GYG1, 2 GYS1
  glycogen-GYG1: with O4'-glucosyl-L-tyrosine at 195
  ubiquitin = any of RPS27A(1-76), UBA52(1-76), UBB(1-76), UBB(77-152), UBB(153-228), UBC(1-76), UBC(77-152), UBC(153-228), UBC(229-304), UBC(305-380), UBC(381-456), UBC(457-532), UBC(533-608), UBC(609-684)
  malin mutants = any of NHLRC1 C26S, NHLRC1 F33S
References, PMID: 12958597, 22815132, 15930137

Participating genes (9): EPM2A, GYG1, GYS1, NHLRC1, PPP1R3C, RPS27A, UBA52, UBB, UBC

Name of the pathway: Myoclonic epilepsy of Lafora
Reactome R-HSA-3785653

Part of: Glycogen storage diseases

Lafora disease is a progressive neurodegenerative disorder with onset typically late in childhood, characterized by seizures and progressive neurological deterioration and death within ten years of onset. Recessive mutations in EPM2A (laforin) and NHLRC1 (malin) have been identified as causes of the disease. The disease is classified here as one of glycogen storage as EPM2A (laforin) and NHLRC1 (malin) regulate normal glycogen turnover and defects in either protein are associated with the formation of Lafora bodies, accumulations of abnormal, insoluble glycogen molecules in tissues including brain, muscle, liver, and heart (Ramachandran et al. 2009; Roach et al. 2012). Consistent with a central role for glycogen accumulation in the disease, reduced (Turnbull et al. 2011) or absent (Pederson et al. 2013) glycogen synthase activity prevents Lafora Disease in mouse models.
Type 2A disease. EPM2A (laforin) associated with cytosolic glycogen granules, normally catalyzes the removal of the phosphate groups added rarely but consistently to growing glycogen molecules (Tagliabracci et al. 2011). Defects in this catalytic activity lead to the formation of phosphorylated glycogen molecules that are insoluble and that show abnormal branching patterns (Minassian et al. 1998, Serratosa et al. 1999, Tagliabracci et al. 2011).
Type 2B disease. NHLRC1 (malin) normally mediates polyubiquitination of EPM2A (laforin) and PPP1R3C (PTG). The two polyubiquitinated proteins are targeted for proteasome-mediated degradation, leaving a glycogen-glycogenin particle associated with glycogen synthase. In the absence of NHLRC1 activity, EPM2A and PPP1R3C proteins appear to persist, associated with the formation of abnormal, stable glycogen granules (Lafora bodies) (Chan et al. 2003; Gentry et al. 2005). In NHLRC1 knockout mice PPP1R3C levels are unchanged rather than increased, suggesting that NHLRC1 does not target PPP1R3C for degradation. However, EPM2A protein levels are increased in this knockout consistent with NHLRC1's proposed role (DePaoli-Roach et al. 2010).
References, PMID: 21552327, 19469843, 22248338, 9771710, 12958597, 20538597, 23913475, 9931343, 21356517, 15930137